MalR2 regulon
Bacillus clausii KSM-K16, RegPrecise 3

Biological process: Maltose utilization; Maltodextrin utilization
Effector: Maltose
Regulator family: LacI
Regulator locus tag: ABC4027
Regulog: MalR2 - Bacillales
Regulator type: Transcription factor
Regulation mode: repressor
Size: 6 genes in 3 operons
Method: comparative genomics reconstruction; positions are relative to the first gene's start codon

Regulated operons:
Operon malE-malF-malG-malR2
  Site: TTGTGCAAACGATTTCACCA at -89 (score 6.2)
  malE (ABC4030): Maltose/maltodextrin ABC transporter, substrate-binding protein
  malF (ABC4029): Maltose/maltodextrin ABC transporter, permease protein 1
  malG (ABC4028): Maltose/maltodextrin ABC transporter, permease protein 2
  malR2 (ABC4027): Maltose utilization transcriptional regulator MalR2, LacI family
Operon nplT
  Site: TGGTGAAATCGTTTGCACAA at -221 (score 6.1)
  nplT (ABC4031): Neopullulanase (EC 3.2.1.135)
Operon BH0413
  Site: TTGTGCAAACGTTTGCTTAA at -44 (score 6)
  BH0413 (ABC1611): Predicted alpha-amylase precusrsor
